Reaction pattern (SMIRKS) and its reactant and product patterns
[H][c:2]1[n:7][c:6][c:5][c:4][c:8]1!@-[#6:9]>>[#6:9]!@-[c:8]1[c:4][c:5][c:6][n:7][c:2]1-[#8]([H])
[H][c:2]1[n:7][c:6][c:5][c:4][c:8]1!@-[#6:9]
[#6:9]!@-[c:8]1[c:4][c:5][c:6][n:7][c:2]1-[#8]([H])

Rule bt0011-4163.2: substituted Pyridine > Add o-OH